Target: ABCC6
Organism: Homo sapiens
Identifier: O95255
Protein name: ATP-binding cassette sub-family C member 6

Regulation collected from pathway and interaction resources:
HNF4A (Hepatocyte nuclear factor 4-alpha) induces transcription of ABCC6 [ExTRI, GEREDB, NTNU.Curated, PAZAR, TRRUST, DoRothEA confidence A; PMID 16997394, 20463007]
NFE2 (Transcription factor NF-E2 45 kDa subunit) represses transcription of ABCC6 [ExTRI, NTNU.Curated; PMID 16997394, 21281810]
ID4 (DNA-binding protein inhibitor ID-4) induces transcription of ABCC6 [ExTRI, NTNU.Curated; PMID 21531766]
PLAG1 (Zinc finger protein PLAG1) induces transcription of ABCC6 [DoRothEA-A, HTRI, HTRIdb, SIGNOR, TRRUST, DoRothEA confidence A; PMID 18850323]
PLAGL1 (Zinc finger protein PLAGL1) induces transcription of ABCC6 [DoRothEA-A, HTRI, HTRIdb, SIGNOR, TRRUST, DoRothEA confidence A; PMID 18850323]
SOX2 (Transcription factor SOX-2) induces transcription of ABCC6 [ExTRI, NTNU.Curated, PAZAR, SIGNOR, TRRUST, DoRothEA confidence A; PMID 21531766]
hsa-miR-125a-3p targets the mRNA of ABCC6 [miRTarBase; PMID 36497052]
Small molecules without a cited paper, each acts on ABCC6: 148124, 5426 [CancerDrugsDB]

Intercellular roles and location: extracellular, intracellular, plasma membrane, receptor, transmembrane, transporter